Virtual Screening, Identification and In Vitro Testing of Novel Inhibitors of O-Acetyl-L-Serine Sulfhydrylase of Entamoeba histolytica
Virtual Screening, Identification and In Vitro Testing of Novel Inhibitors of O-Acetyl-L-Serine Sulfhydrylase of Entamoeba histolytica . Isha Nagpal, et al. PLoS One. 2012;7(2):e30305. PMC3280239, F1

. Regulation of cysteine biosynthetic pathway through feedback inhibition of SAT by cysteine.
